MNXR158909: Transport of 3-Hydroxyoctadecenoylcoa from Mitochondria into the Cytosol

Reaction: (R)-3-hydroxy-(11Z)-octadecenoyl-CoA [side 1] = (R)-3-hydroxy-(11Z)-octadecenoyl-CoA [side 2]
Mass and charge balanced. Transport between compartments.

The same reaction in each source database:
- BiGG HOCTDACBP (Transport of 3-Hydroxyoctadecenoylcoa from Mitochondria into the Cytosol): 3-Hydroxyoctadecenoyl Coenzyme A [cytosol] = 3-Hydroxyoctadecenoyl Coenzyme A [mitochondrion]
